Swainston2016 - Reconstruction of human metabolic network (Recon 2.2) (BioModels MODEL1603150001): Exchange/demand reaction
Organism: Homo sapiens
736 reactions.

- water + ATP(4-) => ADP(3-) + proton + hydrogenphosphate in the cytoplasm. DM atp(c), no gene assigned.
Boundary reactions, nucleus, leaves the system: 13-cis-oxo-retinoic acid; isotretinoin; dATP(4-); dCTP; dGTP; dTTP(4-); all-trans-4-hydroxyretinoic acid; 4-oxo-retinoic acid; calcitriol; gamma-aminobutyric acid.
Boundary reactions, lysosome, leaves the system: protein-linked asparagine residue (N-glycosylation site); protein-linked serine or threonine residue (O-glycosylation site); protein-linked serine residue (glycosaminoglycan attachment site).
Boundary reactions, cytoplasm, leaves the system: (+)-alpha-tocopherol; alpha-tocotrienol; beta-tocopherol; spermine(4+); gamma-tocopherol; taurine; L-cystine; anthranilate; biotinate; folic acid; nicotinamide; pantothenic acid.
Boundary reactions, Golgi apparatus, leaves the system: Core 5; Core 7; Core 8; GlcNAc-alpha-1,4-Core 2; ((N-acetyl-D-glucosaminyl)5-(alpha-D-mannosyl)2-beta-D-mannosyl-diacetylchitobiosyl)-L-asparagine (protein); T antigen (core 1).
Boundary reactions, mitochondrion, leaves the system: dATP(4-); dCTP; dGTP; dTTP(4-); trans-4-hydroxy-L-proline.
Boundary reactions, endoplasmic reticulum, leaves the system: deacylated-(phosphoethanolaminyl-dimannosyl),(phosphoethanolaminyl)-mannosyl-glucosaminyl-acylphosphatidylinositol; deacylated-glycophosphatidylinositol (GPI)-anchored protein; O-phosphonatoethanaminium(1-); glycophosphatidylinositol (GPI) signal sequence (C-terminal peptide); ({[(mannosyl),(phosphoethanolaminyl)]-dimannosyl},{phosphoethanolaminyl})-mannosyl-glucosaminyl-acylphosphatidylinositol-Protein (M4B); 5(S)-HPETE(1-); phosphatidylethanolamine; palmitoyl-CoA(4-).
Boundary reactions, cytoplasm, both ways: L-citrulline; 5(S)-HPETE(1-).
Boundary reactions, endoplasmic reticulum, both ways: acyl-GPI.
Boundary reactions, extracellular space, both ways: 10-formyltetrahydrofolate(2-); fatty acid 11-cis-retinol; 1-O-all-trans-retinoyl-beta-glucuronic acid; 1-acyl-sn-glycerol 3-phosphate; 1-methylnicotinamide; 24R,25-Dihyoxyvitamin D2; (24R)-24,25-dihydroxycalciol; 2-hydroxy-4-nitrophenolate; 25-Hydroxyvitamin D2; calcidiol; 2-hydroxybutyric acid; 2-methylcitrate(3-); 3,4-dihydroxyphenylethyleneglycol; L-dopa; 3',5'-cyclic GMP(1-); (S)-3-aminoisobutyric acid; (R)-3-aminoisobutyric acid; 1-methyl-4-imidazoleacetic acid; gamma-aminobutyric acid; 4-hydroxydebrisoquin; 4-hydroxyphenylacetate; 4-methylpentanal; 4-hydroxytolbutamide; 4-nitrophenolate; 4-nitrophenyl hydrogen sulfate; 4-pyridoxate; 17beta-hydroxy-5alpha-androstan-3-one; 5alpha-Dihydrotestosterone glucuronide; (6S)-5-formyltetrahydrofolate(2-); 5 hydroxy omeprazole; 5-hydroxy-L-tryptophan; 5-methyltetrahydrofolate(2-); 6beta-hydroxytestosterone; fatty acid 9-cis-retinol; L-arabinitol; acetate; acetoacetate; acetaldehyde; Acetone; alpha-GalNAc-(1->3)-[alpha-Fuc-(1->2)]-beta-Gal-(1->3)-alpha-GalNAc-(1->3)-[alpha-Fuc-(1->2)]-beta-Gal-(1->4)-beta-GlcNAc-(1->3)-beta-Gal-(1->4)-beta-Glc-(1->1')-Cer; Type IIIAb; aldehydo-N-acetyl-D-glucosamine; acetylcholine; adenine; adenosine; ADP(3-); ADP-D-ribose 2'-phosphate(4-); ADP-D-ribose(2-); all-cis-docosa-7,10,13,16-tetraenoic acid; adrenaline; aflatoxin B1; 3alpha-hydroxy-5beta-androstan-17-one 3-glucosiduronic acid; 1-alkyl-sn-glycero-3-phosphocholine; 2-oxoglutarate(2-); beta-alanine; D-alanine; L-alanine; aldosterone; AMP(2-); androsterone; androsterone 3-glucosiduronic acid; antipyrine; alpha-pinene oxide; (+)-alpha-pinene; (20S)-20-hydroxypregn-4-en-3-one; aquacob(III)alamin; L-arabinose; arachidate; arachidonate; L-argininium(1+); L-ascorbate; L-asparagine; D-aspartate(1-); L-aspartate(1-); ATP(4-); (+)-alpha-tocopherol; alpha-tocotrienol; (R)-3-hydroxybutyrate; bis(beta-glucosyluronate)bilirubin; mono(glucosyluronic acid)bilirubin(2-); bilirubin(2-); biocytin; biotinate; butyrate; beta-tocopherol; benzoate; calcium(2+); 3',5'-cyclic AMP(1-); beta-carotene; (-)-trans-carveol; L-cysteinylglycine; choline; Cholate c; cholesterol; chitin; citrate(3-); chloride; (7Z,10Z,13Z,16Z,19Z)-docosapentaenoic acid; CMP(2-); carbon monoxide; carbon dioxide; Coumarin; 2H-1-Benzopyran-2-one; creatine; N-acylsphingosine 1-phosphate(2-); (R)-carnitine; cortisol; corticosterone; (4Z,7Z,10Z,13Z,16Z,19Z)-docosahexaenoate; cytosine; hydrogen cyanide; L-cysteine; cytidine; 2'-deoxyadenosine; diglyceride; (4Z,7Z,10Z,13Z,16Z)-docosa-4,7,10,13,16-pentaenoic acid; 2'-deoxycytidine; debrisoquin; glycochenodeoxycholate; 2'-deoxyguanosine; dehydroascorbide(1-); dehydroepiandrosterone sulfate(1-); dihydrofolate(2-); Digalactosylceramidesulfate; 2'-deoxyinosine; all-cis-icosa-8,11,14-trienoate; edaravone; 2,6 dimethylheptanoyl carnitine; dopaminium(1+); dopamine 3-O-sulfate; 2-deoxy-D-ribose; 2'-deoxyuridine; aflatoxin B1 exo-8,9-epoxide; Ebastine; hydroxylated ebastine; icosatetraenoic acid; elaidate; 17beta-estradiol; 17beta-estradiol 3-glucosiduronic acid; 16-Glucuronide-estriol; Estrone glucuronide; estrone 3-sulfate(1-); ethanol; iron(2+); iron(3+); folic acid; formate; D-fructose; III3Fuc-nLc6Cer; Lea glycolipid; alpha-D-GalNAc-(1->3)-[alpha-L-Fuc-(1->2)]-beta-D-Gal-(1->3)-[alpha-L-Fuc-(1->4)]-beta-D-GlcNAc-(1->3)-beta-D-Gal-(1->4)-beta-D-Glc-(1->1')-Cer.
Boundary reactions, extracellular space, both ways: alpha-Neu5Ac-(2->3)-beta-D-Gal (1->4)-[alpha-L-Fuc-(1->3)]-beta-D-GlcNAc-(1->3)-beta-D-Gal-(1->4)-beta-D-Glc-(1<->1')-Cer; alpha-L-Fuc-(1->2)-beta-D-Gal-(1->4)-[alpha-L-Fuc-(1->3)]-beta-D-GlcNAc-(1->3)-beta-D-Gal-(1->4)-beta-D-Glc-(1->1')-Cer; V3Fuc,III3Fuc-nLc6Cer; (Gal)4 (Glc)1 (GlcNAc)3 (LFuc)3 (Cer)1; (Gal)3 (Glc)1 (GlcNAc)2 (LFuc)3 (Cer)1; Leb glycolipid; Lacto-N-fucopentaosyl III ceramide; (Gal)3 (Glc)1 (GlcNAc)1 (LFuc)2 (Cer)1; fucosyl galactosylgloboside; L-fucose; D-galactose; Gal-GlcNAc-Gal globoside; (Gal)3 (Glc)1 (GlcNAc)1 (LFuc)1 (Cer)1; (Gal)4 (Glc)1 (GlcNAc)2 (LFuc)1 (Cer)1; alpha-D-Gal-(1->3)-beta-D-Gal-(1->4)-[alpha-L-Fuc-(1->3)]-beta-D-GlcNAc-(1->3)-[alpha-D-Gal-(1->3)-beta-D-Gal-(1->4)-[alpha-L-Fuc-(1->3)]-beta-D-GlcNAc-(1->6)]-beta-D-Gal-(1->4)-beta-D-GlcNAc-(1->3)-beta-D-Gal-(1->4)-beta-D-Glc-(1<->1')-Cer; Gal-Gal-Gal-Gal-Gal-Glc-Cer; D-glucosamine; N-acetyl-beta-D-galactosaminyl-(1->3)-alpha-D-galactosyl-(1->4)-beta-D-galactosyl-(1->4)-beta-D-glucosylceramide; glycocholate; GDP(3-); D-glucopyranose; L-glutamine; L-gamma-glutamyl-L-alanine; L-glutamate(1-); glycine; glycine betaine; glycerol; glycerate; glycogen, structure 2 (glycogenin-1,6-{7[1,4-Glc], 4[1,4-Glc]}); glycogen, structure 4 (glycogenin-1,6-{2[1,4-Glc], [1,4-Glc]}); glycogen, structure 5 (glycogenin-2[1,4-Glc]); GMP(2-); guanosine; alpha-Neu5Ac-(2->8)-alpha-Neu5Ac-(2->3)-beta-Gal-(1->3)-beta-GalNAc-(1->4)-[alpha-Neu5Ac-(2->3)]-beta-Gal-(1->4)-beta-Glc-(1<->1')-Cer; glutathione disulfide(2-); glutathionate(1-); GTP(4-); guanine; proton; water; hydrogen peroxide; hyaluronic acid; 3-(4-deoxy-beta-D-gluc-4-enosyluronic acid)-N-acetyl-D-glucosamine; hydrogencarbonate; umbelliferone; palmitate; palmitoleate; 4,17 dihydroxy estradiol; cerotate; L-histidine; histaminium; L-homoserine; margarate; 6-hydroxypaclitaxel; hypoxanthine; iodide; IDP(3-); L-isoleucine; IMP(2-); myo-inositol; inosine; potassium(1+); (R)-lactate; (S)-lactate; lactose; L-cystine; leukotriene A4(1-); leukotriene B4(1-); leukotriene C4(2-); leukotriene D4; leukotriene E4(1-); leukotriene F4; L-leucine; lignocerate; limonene; Lipoate; linoleate; alpha-linolenate; gamma-linolenate; 1-lysophosphatidylcholine; L-lysinium(1+); monoglyceride; maltose; alpha-maltotriose; D-mannose; methanol; L-Metanephrine; L-methionine; methylglyoxal; N-Acetyl-beta-D-glucosaminyl-1,2-alpha-D-mannosyl-1,3-(N-acetyl-beta-D-glucosaminyl-1,2-alpha-D-mannosyl-1,6)-(N-acetyl-beta-D-glucosaminyl-1,4)-beta-D-mannosyl-1,4-N-acetyl-beta-D-glucosaminyl-R; sodium(1+); nicotinic acid; NAD(1-); NADP(3-); nicotinamide; ammonium; nitric oxide; naphthalene; noradrenaline; Sulfate derivative of norepinephrine; (15Z)-tetracosenoate; dioxygen; superoxide; stearate; oleate; octanoate; Omeprazole c; naphthalene 1,2-oxide; ornithine; oxalate(2-); 2-acetyl-1-alkyl-sn-glycero-3-phosphocholine; phosphatidylcholine; phosphatidylethanolamine; Peptidyl-L-lysine; perillyl alcohol; phosphatidylglycerol(1-); N(2)-phenylacetyl-L-glutaminate; L-phenylalanine; ferroheme b; phylloquinone; phytanate; hydrogenphosphate; pantothenic acid; propionate; progesterone; D-proline; L-proline; prostaglandin D2(1-); prostaglandin E1(1-); prostaglandin E2(1-); prostaglandin F2alpha(1-); phosphatidyl-L-serine(1-); pentadecanoic acid; pyridoxaminium(1+); pyridoxal; pyridoxine; pyruvate; D-ribitol; fatty acid retinol; All-trans-Retinol; all-trans-retinol; 11-cis-retinol; all-trans-retinoate; 1-O-all-trans-retinoyl-beta-glucuronic acid; D-ribose; riboflavin; fatty acid anion; sarcosine; selenate; D-serine.
Boundary reactions, extracellular space, both ways: L-serine; (S)-3-sulfonatolactate(2-); sulfate; sphingosylphosphocholine acid; sphinganine 1-phosphate(1-); sphingosine 1-phosphate(1-); serotonin(1+); starch, structure 1 (1,6-{7[1,4-Glc], 4[1,4-Glc]}); starch, structure 2 (1,6-{2[1,4-Glc], [1,4-Glc]}); all-cis-octadeca-6,9,12,15-tetraenoic acid; succinate(2-); sucrose; triglyceride; D-tagatose; taurine; paclitaxel; taurocholate; thiocyanate; taurochenodeoxycholate; (6Z,9Z,12Z,15Z,18Z,21Z)-tetracosahexaenoate; (6Z,9Z,12Z,15Z,18Z)-tetracosapentaenoate; (6S)-5,6,7,8-tetrahydrofolate(2-); thiamine(1+); thiamine(1+) monophosphate(2-); thiamine(1+) triphosphate(4-); L-threonine; thymine; thymidine; L-thyroxine; all-cis-5,8,11,14,17-icosapentaenoate; Tolbutamide c; alpha,alpha-trehalose; 3,3',5-triiodo-L-thyronine; 3,3',5-triiodo-L-thyronine sulfate; L-tryptophan; testosterone; testosterone 17-glucosiduronic acid; thiosulfate(2-); myristate; thromboxane A2(1-); Tyramine O-sulfate; Tyr-194 of apo-glycogenin protein (primer for glycogen synthesis); L-tyrosine; UDP(3-); UMP(2-); uracil; 7,9-dihydro-1H-purine-2,6,8(3H)-trione; Urea; uridine; UTP(4-); trans-vaccenate; L-valine; vitamin D2; calciol; 3-hydroxypalmitic acid; 16-hydroxypalmitate; 19-hydroxytestosterone; cholesterol ester; (24S)-7alpha,24-dihydroxycholesterol; 7alpha,25-dihydroxycholesterol; 7alpha,26-dihydroxycholesterol; aldehydo-D-xylose; xylitol; gamma-tocopherol; 4-ammoniobutanal; aldehydo-N-acetyl-D-mannosamine; 7,8-dihydroneopterin 3'-triphosphate(4-); CTP(4-); dGMP(2-); dGTP; glycerone; glycerone phosphate(2-); dTMP(2-); dTTP(4-); FAD; formaldehyde; alpha-D-glucose 1-phosphate(2-); isomaltose; hydrosulfide; 4-nitrophenyl phosphate(2-); 7,8-dihydroneopterin; 3-keto-beta-D-galactose; Lactose-6P; 3-O-beta-D-galactosyl-sn-glycerol; 3-Ketolactose; gamma-Glutamyl-beta-cyanoalanine; uroporphyrinogen I(8-); coproporphyrinogen I(4-); gamma-Glutamyl-3-aminopropiononitrile; GM2-pool; GM1-pool; ITP(3-); orotate; 5-O-phosphonato-alpha-D-ribofuranosyl diphosphate(5-); 1,4-butanediammonium; pyridoxal 5'-phosphate(2-); spermidine(3+); UDP-D-glucose(2-); nitrite; hydrogensulfite; spermine(4+); prostaglandin H2(1-); prostaglandin I2(1-); diphosphate(3-); CDP(3-); dTDP(3-); 3-cyano-L-alanine; L-citrulline; Lepidimoide; Xanthurenic acid; N,N'-diacetylchitobiose; chenodeoxycholate; taurolithocholate; glycolithocholate; tauroursodeoxycholate; glycoursodeoxycholate; sulfochenodeoxycholate; GM4-pool; dodecanoate; glutathionyl-leuc4; S-(2,4-dinitrophenyl)glutathione; S-glutathionyl-ethacrynic-acid; zinc(2+); lithocholate; ursodeoxycholate; sulfoglycolithocholate(2-); taurolithocholic acid sulfate(2-); 3,3',5'-triiodothyronine; thromboxane B2; 20-HETE(1-); prostaglandin A1(1-); prostaglandin A2; prostaglandin B1; prostaglandin B2; prostaglandin C1(1-); prostaglandin C2; prostaglandin D1; prostaglandin D3; prostaglandin E3; prostaglandin F1alpha; prostaglandin F2beta; prostaglandin G2; malonyl-CoA(5-); icosanoyl-CoA; coenzyme A(4-); 3-oxodocosanoyl-CoA; N-(3-aminopropyl)-4-aminobutanal; hypothiocyanite; maltotetraose; alpha-maltopentaose.
Boundary reactions, extracellular space, both ways: alpha-maltohexaose; maltoheptaose; maltodecaose; maltononaose; cyanosulfurous acid anion; cyanate; 2',3'-cyclic UMP(1-); 3'-UMP(2-); neuromedin N; neuromedin N (1-4); hypochlorous acid; nitryl chloride; D-glucuronate; UDP-D-galactose(2-); N-acylsphingosine; N-acyl-beta-D-galactosylsphingosine; alloxan; CDP-ethanolamine(1-); 12(S)-HPETE(1-); (5Z,9E,14Z)-(8xi,11R,12S)-11,12-epoxy-8-hydroxyicosa-5,9,14-trienoate; 3-hydroxy butyryl carnitine; 3-hydroxydodecanoylcarnitine; 3-hydroxydecanoylcarnitine; 3-hydroxyhexadecenoylcarnitine; 3-hydroxyhexadecanoylcarnitine; 3-hydroxy-isovaleryl carnitine; 3-hydroxyoctadecadienoylcarnitine; 3-hydroxyoctadecanoyl carnitine; 3-hydroxy-octadecenoyl carnitine; 3-hydroxy-tetradecanoyl carnitine; 3-hydroxy tetradecenoyl-7-carnitine; 3-hydroxy trans7,10-hexadecadienoyl carnitine; 3-hydroxy trans5,8tetradecadienoyl carnitine; decenoyl carnitine; O-decanoylcarnitine; O-butanoylcarnitine; tiglyl carnitine; glutaryl carnitine; O-hexanoylcarnitine; octenoyl carnitine; O-octanoyl-L-carnitine; dodecenoyl carnitine; O-lauroyl-L-carnitine; decadienoyl carnitine; erucic acid; behenate; isovaleryl carnitine; O-tetradecanoyl-L-carnitine; tetradecadienoyl carnitine; tetradecenoyl carnitine; trans-4-hydroxy-L-proline; cobamamide; D-alanyl-D-alanine; beta-glucans; carnosine; deoxycholate; beta glucan-glycocholate complex; beta glucan-taurocholic acid complex; glycylglycine; Glycylleucine; Glycylphenylalanine; Gly-Pro; Glycylsarcosine; gums; guar gum-glycocholate complex; guar gum-taurocholic acid complex; Leucylglycine; Leucylleucine; pectin-glycocholate complex; pectin-taurocholic acid complex; L-prolylglycine; psyllium; psillium-glycocholic acid complex; psyllium-taurocholic acid complex; sorbitol; S-sulfo-L-cysteine; taurodeoxycholate; cysteaminium; 3'-dephospho-CoA(2-); FMN(3-); hypotaurine; hydroxide ion; pantetheine 4'-phosphate(2-); pantetheine; coenzyme Q10; ubiquinol-10; 3-(4-hydroxyphenyl)pyruvate; 3-methyl-2-oxobutanoate; 3-methyl-2-oxovalerate; 4-methyl-2-oxopentanoate; 5'-S-methyl-5'-thioadenosine; 5-oxoprolinate; S-adenosyl-L-homocysteine; 5-amino-1-(5-phospho-D-ribosyl)imidazole-4-carboxamide(2-); anthranilate; N-carbamoyl-L-aspartate(2-); (S)-malate(2-); aldehydo-L-iduronate; cis-aconitate(3-); sn-glycerol 3-phosphate(2-); All-trans-Retinal; 12-HT or M-VI, 12-hydroxy tacrolimus; 13,31-O-Didesmethyl-tacrolimus; 13-O-desmethyl tacrolimus, 13-DMT or M-I; 1,4-Dihydroxy-midazolam; 13,15-O-didesmethyl tacrolimus; 15, 31-O-Didesmethyl-tacrolimus; 15-DMT or M-III, 15-O-desmethyl tacrolimus; 1-hydroxy S-ibuprofen-glucuronide; 1'-OH-midazolam-glucuronide; 1'-OH-midazolam; 2-hydroxy-atorvastatin-acid / ortho-hydroxy-atorvastatin acid; 2-hydroxy-atorvastatin-acyl-glucuronide; 2-hydroxy-atorvastatin-lactone / ortho-hydroxy-atorvastatin lactone; 2-hydroxy-atorvastatin-lactone-glucuronide; 2-hydroxy S-ibuprofen-glucuronide; 31-DMT or M-II, 31-O-desmethyl tacrolimus; 3'-alpha,5'beta-dihydroxy-pravastatin / 3'-alpha5'beta6'beta-trihydroxy pravastatin; 3',5'-dihydrodiol-simvastatin-lactone form; 3-hydroxy S-ibuprofen-glucuronide; 3''-hydroxy-lovastatin acid form; 3'-S-hydroxy-pravastatin; 3'-S-hydroxy-pravastatin-tetranor; 3'-hydroxy-simvastatin-acid form; 3-alpha-iso-pravastatin; 3-hydroxy-acetaminophen; 4-beta-OH-gliclazide; 4-hydroxy-atorvastatin-acid / para-hydroxy-atorvastatin acid; 4-hydroxy-atorvastatin-lactone / para-hydroxy-atorvastatin lactone; 4-OH-midazolam-glucuronide; 4-OH-midazolam; 3-keto-5,6,-dihydroxy-pravastatin; 5,6-epoxy-3-alpha-iso-pravastatin; 5-hydroxy-fluvastatin; 5-hydroxy-fluvastatin-glucuronide; 6-alpha-OH-gliclazide; 6-beta-OH-gliclazide; 6-beta-OH-gliclazide-glucuronide; 6'-beta-carboxy-simvastatin-acid form; 6-epipravastatin; 6'-beta-hydroxy-lovastatin lactone form; 6'-beta-hydroxy-methyl-simvastatin-acid form; 6'-beta-hydroxy simvastatin acid; 6'-exomethylene-lovastatin-acid form; 6'-exomethylene-lovastatin lactone form; 6-hydroxy-fluvastatin; 6-hydroxy-fluvastatin-glucuronide; 7-alpha-OH-gliclazide; 7-beta-OH-gliclazide; 7-beta-OH-gliclazide-glucuronide.
Boundary reactions, extracellular space, both ways: 7-hydroxy-3-alpha-iso-pravastatin; acetaminophen/paracetamol; Acetaminophen glucuronide; acetaminophen glutathione conjugate; allopurinol; AM19 (cyclosporine); AM1A4N (cyclosporine); AM1Ac (cyclosporine); AM1A (cyclosporine); AM1AL (cyclosporine); AM1c4N9 (cyclosporine); AM1c9 (cyclosporine); AM1c (cyclosporine); AM1c-glucuronide (cyclosporine); AM1 (cyclosporine); AM4N9 (cyclosporine); AM4N (cyclosporine); AM9 (cyclosporine); atorvastatin-acid; atorvastatin-lactone; R-carboxy ibuprofen; S-carboxy ibuprofen; S-carboxy ibuprofen glucuronide; carboxy-gliclazide; cerivastatin; cerivastatin-M1; cerivastatin-M23; cerivastatin-M24; cyclosporine; cyclosporine-sulphate; cysteine-conjugate-acetaminophen; deoxy-fluvastatin-dinor; N-desisopropyl-fluvastatin; dehydro-gliclazide; desacyl dehydro-pravastatin; 31-O-Desmethyl,19-Hydroxy,37, 39-Epoxy-tacrolimus; fluvastatin; des-isopropyl-dihydro-fluvastatin-tetranor; des-isopropyl-dihydro-fluvastatin-tetranor-glucuronide; glucuronide-conjugate of 3-methoxy-acetaminophen; Gliclazide; glucuronide-thiomethyl-acetaminophen conjugate; ibuprofen acyl glucuronide; 3'-hydroxy-iso-delta-4',5'-hydroxy acid form of lovastatin; Losartan-E3174/ losartan-M6; Losartan; Losartan-N1-glucuronide; Losartan-M1; Losartan-M2; Losartan-M4 (glucuronide derivative); Losartan-M5; Losartan-N2-glucuronide / Losartan-M7; lovastatin lactone form; Midazolam; Midazolam-glucuronide; acetaminophen-mercapturate-conjugate/N-acetyl-cysteine-acetaminophen; Methyl-hydroxy-gliclazide; N-desmethyl-rosuvastatin; lactone form of nifedipine; oxypurinol; oxypurinol-1-riboside; oxypurinol-7-riboside; des-isoproylpropionic-acid-fluvastatin; pitavastatin; pitavastatin-lactone; pitavastatin-M3; pravastatin; pravastatin glucuronide; rosuvastatin; rosuvastatin-5S-lactone; sulphate-conjugate-3-methoxy-acetaminophen; simvastatin lactone form; simvastatin dihydroxy acid form; sulphate-conjugate of thiomethyl-acetaminophen; sulphate-conjugate-acetaminophen; Tacrolimus; taurine conjugate of S-ibuprofen; threo-isomer of fluvastain; trans-lactone-fluvastatin; Torasemide; Torasemide-M1; Torasemide-M3; Torasemide-M5; triol metabolite of pravastatin; thiomethyl-sulphoxide-acetaminophen-glucuronide; thiomethyl-sulphoxide-acetaminophen-sulphate; lovastatin-hydroxyacid form; pitavastatin-M13.